9,10-dihydroxy-7-methoxy-3-(2-oxopropyl)-1H-benzo[g]isochromen-1-one (cpd38775) in ModelSEED biochemistry

formula C17H14O6, charge 0; SMILES COc1cc(=O)c2c(O)c3c(O)oc(CC(C)=O)cc3cc2c1; InChIKey QGKDVLJCADQLHZ-UHFFFAOYSA-N

ChEBI 146010

Formed in:
- S-Adenosyl-L-methionine + 7,9,10-trihydroxy-3-(2-oxopropyl)-1H-benzo[g]isochromen-1-one <=> S-Adenosyl-homocysteine + H+ + 9,10-dihydroxy-7-methoxy-3-(2-oxopropyl)-1H-benzo[g]isochromen-1-one (rxn55349)
Consumed in:
- NADPH + O2 + H+ + 9,10-dihydroxy-7-methoxy-3-(2-oxopropyl)-1H-benzo[g]isochromen-1-one => H2O + NADP + methyl 2-[(3S)-9,10-dihydroxy-7-methoxy-1-oxo-1H,3H,4H-naphtho[2,3-c]pyran-3-yl]acetate (rxn55350)
- 2 H+ + Donor-H2 + 9,10-dihydroxy-7-methoxy-3-(2-oxopropyl)-1H-benzo[g]isochromen-1-one <=> Sulfur-Acceptors + (3S)-9,10-dihydroxy-7-methoxy-3-(2-oxopropyl)-1H,3H,4H-naphtho[2,3-c]pyran-1-one (rxn55353)